Tetrahydrofolate interconversion in Streptomyces coelicolor (strain ATCC BAA-471 / A3(2) / M145)

Class: One-carbon metabolism

Member: Bifunctional protein FolD, gene folD (SCO4824), UniProt Q9K3J6, EC 1.5.1.5, 3.5.4.9
  (6R)-5,10-methylene-5,6,7,8-tetrahydrofolate + NADP(+) = (6R)-5,10-methenyltetrahydrofolate + NADPH [RHEA:22812]
  (6R)-5,10-methenyltetrahydrofolate + H2O = (6R)-10-formyltetrahydrofolate + H(+) [RHEA:23700]
  Evidence for the pathway: by sequence model
Member: Serine hydroxymethyltransferase, gene glyA (SCO5470), UniProt O86565, EC 2.1.2.1
  (6R)-5,10-methylene-5,6,7,8-tetrahydrofolate + glycine + H2O = (6S)-5,6,7,8-tetrahydrofolate + L-serine [RHEA:15481]
  Cofactors: pyridoxal 5'-phosphate
  Location: Cytoplasm
  Function: Catalyzes the reversible interconversion of serine and glycine with tetrahydrofolate (THF) serving as the one-carbon carrier. This reaction serves as the major source of one-carbon groups required for the biosynthesis of purines, thymidylate, methionine, and other important biomolecules. Also exhibits THF-independent aldolase activity toward beta-hydroxyamino acids, producing glycine and aldehydes, via a retro-aldol mechanism.
  Evidence for the pathway: by sequence model
